Source: MetaCyc pathway diagram

Processes:
1. 1-(oleoyl)-sn-glycero-3-phosphoethanolamine + oleoyl-CoA => coenzyme A + 1-18:1-2-18:1-phosphatidylethanolamine
   catalysed by: YMR313C [lipid droplet] (inhibited by Cu2+ [lipid droplet], Zn2+ [lipid droplet]); YOR175C (inhibited by Zn2+)
2. H2O + 1-18:1-2-18:1-phosphatidylethanolamine => oleate + 1-(oleoyl)-sn-glycero-3-phosphoethanolamine + H+
   catalysed by: YKR089C [lipid droplet]
3. 1-(oleoyl)-sn-glycero-3-phosphoethanolamine + H2O => sn-glycero-3-phosphoethanolamine + oleate + H+
   catalysed by: YMR008C (needs or is activated by melittin, dodecyl sulfate, Triton X-100) (inhibited by Ca2+, Al3+, Fe3+, Mg2+); YMR006C (inhibited by Al3+, Fe3+, Mg2+)
4. sn-glycero-3-phosphoethanolamine + H2O => sn-glycerol 3-phosphate + ethanolamine + H+
   catalysed by: YPL110C; UgpQ

The pathway described above is: phospholipid remodeling (phosphatidylethanolamine, yeast)

Identifier: PWY-7409
